obafluorin biosynthetic gene cluster from Pseudomonas fluorescens (MIBiG BGC0001437)

Organism: Pseudomonas fluorescens (NCBI taxon 294)
Biosynthetic class: NRPS, Type I (thioesterases obaI (Type I))
Locus: KX931446.1. Evidence linking the locus to the compound: Knock-out studies; Enzymatic assays
Annotation: completeness complete, quality questionable.

Compounds
- obafluorin: C17H14N2O7, 358.0801 Da; SMILES OC1=C(O)C(=CC=C1)C(=O)N[C@H]1[C@@H](CC2=CC=C(C=C2)N(=O)=O)OC1=O; bioactivity: Cytotoxicity, Antibiotic (antibacterial) (tested, not observed); structure evidence: NMR [doi:10.1038/s41467-019-11383-7]; Mass spectrometry [doi:10.1038/s41467-019-11383-7]; database ids npatlas:NPA02806, pubchem:146354, npatlas:NPA002806

Assembly line
Module 0 on obaI (NRPS type1): adenylation selecting 2,3-dihydroxybenzoic acid [Structure-based inference]
Module 1 on obaI (NRPS type1): condensation (LCL) - adenylation selecting (2S,3R)-2-amino-3-hydroxy-4-(4-nitrophenyl)butanoic acid

Genes, in cluster order
- obaA (AQZ26579.1): ObaA. predicted role: regulatory
- obaB (AQZ26580.1): N-acylhomoserine lactone synthase. predicted role: biosynthetic; domains Autoind_synth
- obaC (AQZ26581.1): N-oxygenase. predicted role: biosynthetic, additional; domains AurF
- obaD (AQZ26582.1): 4-Amino-4-deoxychorismate synthase component II. predicted role: biosynthetic, additional
- obaE (AQZ26583.1): 4-Amino-4-deoxychorismate synthase component I. predicted role: biosynthetic, additional
- obaF (AQZ26584.1): 4-Amino-4-deoxychorismate mutase/prephenate dehydrogenase
- obaG (AQZ26585.1): threonine transaldolase PLP-dependent
- obaH (AQZ26586.1): nitrophenylpyruvate decarboxylase ThDP-dependent. predicted role: biosynthetic, additional; domains TPP_enzyme_N, TPP_enzyme_C
- obaI (AQZ26587.1): obafluorin dimodular nonribosomal peptide synthetase. predicted role: biosynthetic; domain order Condensation_Starter - AMP-binding - PCP - Thioesterase - AMP-binding
- obaJ (AQZ26588.1): isochorismatase. predicted role: biosynthetic, additional
- obaK (AQZ26589.1): obafluorin aryl carrier protein. predicted role: biosynthetic, additional; domain order PP-binding
- obaL (AQZ26590.1): 2,3-dihydro-2,3-dihydroxybenzoate dehydrogenase. predicted role: biosynthetic, additional; domain order PKS_KR
- obaM (AQZ26591.1): DAHP synthase
- obaN (AQZ26592.1): isochorismate synthase. predicted role: biosynthetic, additional

References: doi:10.1038/s41467-019-11383-7